A human signalling or metabolic network element (an asterisk marks a variant)

Definition:
SipB -> CASP1 -> (IL1B,IL18)

Steps:
(1) SipB (sipB) activates CASP1.
(2) CASP1 activates (IL1B,IL18).

Perturbants:
  K13285 (SipB)  sipB; invasin B

Genes:
  CASP1; caspase 1 (GeneID 834)
  IL1B; interleukin 1 beta (GeneID 3553)
  IL18; interleukin 18 (GeneID 3606)

The network described above: Salmonella SipB to Inflammasome signaling pathway
KEGG network element N01126, Homo sapiens
Type: Pathogen

Network maps:
  NLR signaling (nt06521)
  Salmonella (nt06181)

Pathways:
  Salmonella infection (hsa05132)

Diseases:
  Salmonellosis (H00113)

References:
  Hersh D et al. The Salmonella invasin SipB induces macrophage apoptosis by binding to caspase-1. Proc Natl Acad Sci U S A 96:2396-401 (1999) doi:10.1073/pnas.96.5.2396
  Dreher D et al. Salmonella virulence factor SipB induces activation and release of IL-18 in human dendritic cells. J Leukoc Biol 72:743-51 (2002) doi:10.1189/jlb.72.4.743
  van der Velden AW et al. Salmonella rapidly kill dendritic cells via a caspase-1-dependent mechanism. J Immunol 171:6742-9 (2003) doi:10.4049/jimmunol.171.12.6742
